# Situs ambiguus
Organism: Homo sapiens
Source: DisGeNet, disease

Members (10):
ACVR2B, CFAP53, CFC1, CRIPTO, GDF1, LEFTY2, MMP21, NODAL, PKD1L1, ZIC3